Particulate Matter (part 6 of 12)
Rattus norvegicus, Comparative Toxicogenomics Database, MeSH D052638

- [Air Pollutants results in increased abundance of Particulate Matter] which results in increased expression of JSRP1 mRNA (PMID 28106813)
- Particulate Matter results in decreased expression of and results in increased phosphorylation of JUN protein (PMID 18474546)
- [Ovalbumin affects the susceptibility to Particulate Matter] which results in decreased expression of KCNE2 mRNA (PMID 19176365)
- [Air Pollutants results in increased abundance of Particulate Matter] which results in increased expression of KCNE3 mRNA (PMID 28106813)
- [Oxygen deficiency co-treated with Blood Glucose deficiency co-treated with Particulate Matter] results in decreased expression of KCNH2 mRNA (PMID 33729688)
- [Oxygen deficiency co-treated with Blood Glucose deficiency co-treated with Particulate Matter] results in decreased expression of KCNIP2 mRNA (PMID 33729688)
- [Oxygen deficiency co-treated with Blood Glucose deficiency co-treated with Particulate Matter] results in decreased expression of KCNJ11 mRNA (PMID 33729688)
- [Air Pollutants results in increased abundance of Particulate Matter] which results in decreased expression of KCNJ15 mRNA (PMID 28106813)
- [Oxygen deficiency co-treated with Blood Glucose deficiency co-treated with Particulate Matter] results in increased expression of KCNK6 mRNA (PMID 33729688)
- [Air Pollutants results in increased abundance of Particulate Matter] which results in decreased expression of KCNN3 mRNA (PMID 28106813)
- [Smoke results in increased abundance of Particulate Matter] which affects the expression of KDR mRNA (PMID 38750704)
- [Smoke results in increased abundance of Particulate Matter] which results in increased expression of KDR protein (PMID 38750704)
- [dan-shen root extract co-treated with Andrographis paniculata extract] inhibits the reaction [[Oxygen deficiency co-treated with Blood Glucose deficiency co-treated with Particulate Matter] results in decreased expression of KIF11 mRNA] (PMID 33729688)
- [Oxygen deficiency co-treated with Blood Glucose deficiency co-treated with Particulate Matter] results in decreased expression of KIF11 mRNA (PMID 33729688)
- [dan-shen root extract co-treated with Andrographis paniculata extract] inhibits the reaction [[Oxygen deficiency co-treated with Blood Glucose deficiency co-treated with Particulate Matter] results in decreased expression of KIF20A mRNA] (PMID 33729688)
- [Oxygen deficiency co-treated with Blood Glucose deficiency co-treated with Particulate Matter] results in decreased expression of KIF20A mRNA (PMID 33729688)
- [Oxygen deficiency co-treated with Blood Glucose deficiency co-treated with Particulate Matter] results in increased expression of KIF21B mRNA (PMID 33729688)
- [dan-shen root extract co-treated with Andrographis paniculata extract] inhibits the reaction [[Oxygen deficiency co-treated with Blood Glucose deficiency co-treated with Particulate Matter] results in decreased expression of KIF23 mRNA] (PMID 33729688)
- [Oxygen deficiency co-treated with Blood Glucose deficiency co-treated with Particulate Matter] results in decreased expression of KIF23 mRNA (PMID 33729688)
- [dan-shen root extract co-treated with Andrographis paniculata extract] inhibits the reaction [[Oxygen deficiency co-treated with Blood Glucose deficiency co-treated with Particulate Matter] results in decreased expression of KIF4A mRNA] (PMID 33729688)
- [Oxygen deficiency co-treated with Blood Glucose deficiency co-treated with Particulate Matter] results in decreased expression of KIF4A mRNA (PMID 33729688)
- [Oxygen deficiency co-treated with Blood Glucose deficiency co-treated with Particulate Matter] results in increased expression of KIT mRNA (PMID 33729688)
- [Air Pollutants results in increased abundance of Particulate Matter] which results in decreased expression of KLHDC8B mRNA (PMID 28106813)
- [Oxygen deficiency co-treated with Blood Glucose deficiency co-treated with Particulate Matter] results in decreased expression of KLHDC8B mRNA (PMID 33729688)
- [dan-shen root extract co-treated with Andrographis paniculata extract] inhibits the reaction [[Oxygen deficiency co-treated with Blood Glucose deficiency co-treated with Particulate Matter] results in decreased expression of KLRK1 mRNA] (PMID 33729688)
- [Oxygen deficiency co-treated with Blood Glucose deficiency co-treated with Particulate Matter] results in decreased expression of KLRK1 mRNA (PMID 33729688)
- [dan-shen root extract co-treated with Andrographis paniculata extract] inhibits the reaction [[Oxygen deficiency co-treated with Blood Glucose deficiency co-treated with Particulate Matter] results in decreased expression of KNSTRN mRNA] (PMID 33729688)
- [Oxygen deficiency co-treated with Blood Glucose deficiency co-treated with Particulate Matter] results in decreased expression of KNSTRN mRNA (PMID 33729688)
- [Air Pollutants results in increased abundance of Particulate Matter] which results in decreased expression of KPNA5 mRNA (PMID 28106813)
- [Oxygen deficiency co-treated with Blood Glucose deficiency co-treated with Particulate Matter] results in increased expression of KRT4 mRNA (PMID 33729688)
- [Oxygen deficiency co-treated with Blood Glucose deficiency co-treated with Particulate Matter] results in increased expression of KRT7 mRNA (PMID 33729688)
- [Air Pollutants results in increased abundance of Particulate Matter] which results in decreased expression of KRT75 mRNA (PMID 28106813)
- [Oxygen deficiency co-treated with Blood Glucose deficiency co-treated with Particulate Matter] results in increased expression of KRT75 mRNA (PMID 33729688)
- [Air Pollutants results in increased abundance of Particulate Matter] which results in increased expression of KRT77 mRNA (PMID 28106813, 33194559)
- [Oxygen deficiency co-treated with Blood Glucose deficiency co-treated with Particulate Matter] results in decreased expression of KY mRNA (PMID 33729688)
- [Ovalbumin affects the susceptibility to Particulate Matter] which results in decreased expression of LAMP3 mRNA (PMID 19176365)
- [Oxygen deficiency co-treated with Blood Glucose deficiency co-treated with Particulate Matter] results in increased expression of LAPTM5 mRNA (PMID 33729688)
- [Ovalbumin affects the susceptibility to Particulate Matter] which results in decreased expression of LBP mRNA (PMID 19176365)
- [Air Pollutants results in increased abundance of Particulate Matter] which results in increased expression of LCN2 mRNA (PMID 28106813)
- [Ovalbumin affects the susceptibility to Particulate Matter] which results in decreased expression of LCN2 mRNA (PMID 19176365)
- [Air Pollutants results in increased abundance of Particulate Matter] which affects the expression of LDHA mRNA (PMID 30807911)
- [Air Pollutants results in increased abundance of Particulate Matter] which results in increased expression of LDHB mRNA (PMID 30807911)
- [Cholecalciferol co-treated with Dietary Fats co-treated with Particulate Matter] results in increased expression of LDLR mRNA (PMID 36603807)
- [Oxygen deficiency co-treated with Blood Glucose deficiency co-treated with Particulate Matter] results in increased expression of LDLR mRNA (PMID 33729688)
- [Air Pollutants results in increased abundance of Particulate Matter] which results in decreased expression of LEF1 mRNA (PMID 28106813)
- [Particulate Matter co-treated with Fructose] results in increased expression of LEP mRNA (PMID 23968387)
- [Particulate Matter co-treated with Ozone co-treated with Fructose] results in increased expression of LEP mRNA (PMID 23968387)
- [dan-shen root extract co-treated with Andrographis paniculata extract] inhibits the reaction [[Oxygen deficiency co-treated with Blood Glucose deficiency co-treated with Particulate Matter] results in decreased expression of LGALS3BP mRNA] (PMID 33729688)
- [Oxygen deficiency co-treated with Blood Glucose deficiency co-treated with Particulate Matter] results in decreased expression of LGALS3BP mRNA (PMID 33729688)
- [dan-shen root extract co-treated with Andrographis paniculata extract] inhibits the reaction [[Oxygen deficiency co-treated with Blood Glucose deficiency co-treated with Particulate Matter] results in decreased expression of LGALS9 mRNA] (PMID 33729688)
- [Oxygen deficiency co-treated with Blood Glucose deficiency co-treated with Particulate Matter] results in decreased expression of LGALS9 mRNA (PMID 33729688)
- [Oxygen deficiency co-treated with Blood Glucose deficiency co-treated with Particulate Matter] results in increased expression of LIF mRNA (PMID 33729688)
- [Air Pollutants results in increased abundance of Particulate Matter] which results in decreased expression of LIFR mRNA (PMID 28106813)
- [Oxygen deficiency co-treated with Blood Glucose deficiency co-treated with Particulate Matter] results in increased expression of LIG4 mRNA (PMID 33729688)
- [Oxygen deficiency co-treated with Blood Glucose deficiency co-treated with Particulate Matter] results in increased expression of LILRB2 mRNA (PMID 33729688)
- [Oxygen deficiency co-treated with Blood Glucose deficiency co-treated with Particulate Matter] results in increased expression of LILRB4 mRNA (PMID 33729688)
- [Oxygen deficiency co-treated with Blood Glucose deficiency co-treated with Particulate Matter] results in increased expression of LILRC2 mRNA (PMID 33729688)
- [Oxygen deficiency co-treated with Blood Glucose deficiency co-treated with Particulate Matter] results in increased expression of LITAF mRNA (PMID 33729688)
- [Oxygen deficiency co-treated with Blood Glucose deficiency co-treated with Particulate Matter] results in increased expression of LMBRD2 mRNA (PMID 33729688)
- [Oxygen deficiency co-treated with Blood Glucose deficiency co-treated with Particulate Matter] results in increased expression of LMCD1 mRNA (PMID 33729688)
- [Air Pollutants results in increased abundance of Particulate Matter] which results in increased expression of LMOD2 mRNA (PMID 28106813)
- [dan-shen root extract co-treated with Andrographis paniculata extract] inhibits the reaction [[Oxygen deficiency co-treated with Blood Glucose deficiency co-treated with Particulate Matter] results in decreased expression of LONRF2 mRNA] (PMID 33729688)
- [Oxygen deficiency co-treated with Blood Glucose deficiency co-treated with Particulate Matter] results in decreased expression of LONRF2 mRNA (PMID 33729688)
- [Oxygen deficiency co-treated with Blood Glucose deficiency co-treated with Particulate Matter] results in increased expression of LPCAT2 mRNA (PMID 33729688)
- [Oxygen deficiency co-treated with Blood Glucose deficiency co-treated with Particulate Matter] results in increased expression of LRG1 mRNA (PMID 33729688)
- [Ovalbumin affects the susceptibility to Particulate Matter] which results in decreased expression of LRP2 mRNA (PMID 19176365)
- [Oxygen deficiency co-treated with Blood Glucose deficiency co-treated with Particulate Matter] results in increased expression of LRP8 mRNA (PMID 33729688)
- [Air Pollutants results in increased abundance of Particulate Matter] which results in increased expression of LRRC10 mRNA (PMID 28106813)
- [Oxygen deficiency co-treated with Blood Glucose deficiency co-treated with Particulate Matter] results in decreased expression of LRRC14B mRNA (PMID 33729688)
- [Oxygen deficiency co-treated with Blood Glucose deficiency co-treated with Particulate Matter] results in decreased expression of LRRC4 mRNA (PMID 33729688)
- [Air Pollutants results in increased abundance of Particulate Matter] which results in decreased expression of LRRN4 mRNA (PMID 28106813)
- [Oxygen deficiency co-treated with Blood Glucose deficiency co-treated with Particulate Matter] results in decreased expression of LRTM2 mRNA (PMID 33729688)
- [Oxygen deficiency co-treated with Blood Glucose deficiency co-treated with Particulate Matter] results in decreased expression of LSAMP mRNA (PMID 33729688)
- [Oxygen deficiency co-treated with Blood Glucose deficiency co-treated with Particulate Matter] results in increased expression of LSP1 mRNA (PMID 33729688)
- [Oxygen deficiency co-treated with Blood Glucose deficiency co-treated with Particulate Matter] results in increased expression of LTB4R mRNA (PMID 33729688)
- [Oxygen deficiency co-treated with Blood Glucose deficiency co-treated with Particulate Matter] results in increased expression of LTBP2 mRNA (PMID 33729688)
- [Oxygen deficiency co-treated with Blood Glucose deficiency co-treated with Particulate Matter] results in decreased expression of LUM mRNA (PMID 33729688)
- [Air Pollutants results in increased abundance of Particulate Matter] which results in increased expression of LY6AL mRNA (PMID 28106813)
- [Particulate Matter co-treated with Ovalbumin] results in decreased expression of LY6AL mRNA (PMID 19176365)
- [Air Pollutants results in increased abundance of Particulate Matter] which results in increased expression of LY6B mRNA (PMID 28106813)
- [dan-shen root extract co-treated with Andrographis paniculata extract] inhibits the reaction [[Oxygen deficiency co-treated with Blood Glucose deficiency co-treated with Particulate Matter] results in decreased expression of LY6C mRNA] (PMID 33729688)
- [Oxygen deficiency co-treated with Blood Glucose deficiency co-treated with Particulate Matter] results in decreased expression of LY6C mRNA (PMID 33729688)
- [dan-shen root extract co-treated with Andrographis paniculata extract] inhibits the reaction [[Oxygen deficiency co-treated with Blood Glucose deficiency co-treated with Particulate Matter] results in decreased expression of LY6E mRNA] (PMID 33729688)
- [Oxygen deficiency co-treated with Blood Glucose deficiency co-treated with Particulate Matter] results in decreased expression of LY6E mRNA (PMID 33729688)
- [Air Pollutants results in increased abundance of Particulate Matter] which results in decreased expression of LYPD8 mRNA (PMID 28106813)
- [Oxygen deficiency co-treated with Blood Glucose deficiency co-treated with Particulate Matter] results in increased expression of MAB21L3 mRNA (PMID 33729688)
- [Oxygen deficiency co-treated with Blood Glucose deficiency co-treated with Particulate Matter] results in increased expression of MAFF mRNA (PMID 33729688)
- [Oxygen deficiency co-treated with Blood Glucose deficiency co-treated with Particulate Matter] results in increased expression of MALL mRNA (PMID 33729688)
- Particulate Matter results in increased lipidation of and results in increased localization of MAP1LC3B protein (PMID 38237716)
- Quercetin inhibits the reaction [[Vehicle Emissions results in increased abundance of Particulate Matter] which results in increased expression of MAP1LC3B mRNA] (PMID 34751495)
- Quercetin inhibits the reaction [[Vehicle Emissions results in increased abundance of Particulate Matter] which results in increased expression of MAP1LC3B protein] (PMID 34751495)
- Sirolimus inhibits the reaction [Particulate Matter results in increased lipidation of and results in increased localization of MAP1LC3B protein] (PMID 38237716)
- [Vehicle Emissions results in increased abundance of Particulate Matter] which results in increased expression of MAP1LC3B mRNA (PMID 34751495)
- [Vehicle Emissions results in increased abundance of Particulate Matter] which results in increased expression of MAP1LC3B protein (PMID 34751495)
- [Oxygen deficiency co-treated with Blood Glucose deficiency co-treated with Particulate Matter] results in increased expression of MAP3K6 mRNA (PMID 33729688)
- [Oxygen deficiency co-treated with Blood Glucose deficiency co-treated with Particulate Matter] results in increased expression of MAP3K9 mRNA (PMID 33729688)
- Acetylcysteine inhibits the reaction [Particulate Matter results in increased phosphorylation of MAPK1 protein] (PMID 17645304)
- [Air Pollutants results in increased abundance of Particulate Matter] which results in increased phosphorylation of MAPK1 protein (PMID 39019094)
- prolinedithiocarbamate inhibits the reaction [Particulate Matter results in increased phosphorylation of MAPK1 protein] (PMID 17645304)
- U 0126 inhibits the reaction [[Air Pollutants results in increased abundance of Particulate Matter] which results in increased phosphorylation of MAPK1 protein] (PMID 39019094)
- U 0126 inhibits the reaction [Particulate Matter results in increased phosphorylation of MAPK1 protein] (PMID 31199065, 32710959)
- Acetylcysteine inhibits the reaction [Particulate Matter results in increased phosphorylation of MAPK3 protein] (PMID 17645304)
- [Air Pollutants results in increased abundance of Particulate Matter] which results in increased phosphorylation of MAPK3 protein (PMID 39019094)
- prolinedithiocarbamate inhibits the reaction [Particulate Matter results in increased phosphorylation of MAPK3 protein] (PMID 17645304)
- U 0126 inhibits the reaction [[Air Pollutants results in increased abundance of Particulate Matter] which results in increased phosphorylation of MAPK3 protein] (PMID 39019094)
- U 0126 inhibits the reaction [Particulate Matter results in increased phosphorylation of MAPK3 protein] (PMID 31199065, 32710959)
- Poly G inhibits the reaction [Particulate Matter results in increased expression of MARCO protein] (PMID 30391304)
- [Air Pollutants results in increased abundance of Particulate Matter] which results in decreased expression of MARVELD2 mRNA (PMID 28106813)
- [Oxygen deficiency co-treated with Blood Glucose deficiency co-treated with Particulate Matter] results in increased expression of MASP2 mRNA (PMID 33729688)
- [Oxygen deficiency co-treated with Blood Glucose deficiency co-treated with Particulate Matter] results in increased expression of MATK mRNA (PMID 33729688)
- [Oxygen deficiency co-treated with Blood Glucose deficiency co-treated with Particulate Matter] results in decreased expression of MAVS mRNA (PMID 33729688)
- [Air Pollutants results in increased abundance of Particulate Matter] which results in increased expression of MB mRNA (PMID 28106813)
- [Oxygen deficiency co-treated with Blood Glucose deficiency co-treated with Particulate Matter] results in increased expression of MCEMP1 mRNA (PMID 33729688)
- [Oxygen deficiency co-treated with Blood Glucose deficiency co-treated with Particulate Matter] results in increased expression of MCTP2 mRNA (PMID 33729688)
- [Oxygen deficiency co-treated with Blood Glucose deficiency co-treated with Particulate Matter] results in increased expression of MDFI mRNA (PMID 33729688)
- [Oxygen deficiency co-treated with Blood Glucose deficiency co-treated with Particulate Matter] results in increased expression of MED1 mRNA (PMID 33729688)
- [Air Pollutants results in increased abundance of Particulate Matter] which results in decreased expression of MEG3 mRNA (PMID 28106813)
- [Oxygen deficiency co-treated with Blood Glucose deficiency co-treated with Particulate Matter] results in increased expression of METTL1 mRNA (PMID 33729688)
- [Air Pollutants results in increased abundance of Particulate Matter] which results in decreased expression of MFAP3 mRNA (PMID 28106813)
- [Air Pollutants results in increased abundance of Particulate Matter] which results in increased expression of MFAP4 mRNA (PMID 28106813)
- [Oxygen deficiency co-treated with Blood Glucose deficiency co-treated with Particulate Matter] results in decreased expression of MFAP4 mRNA (PMID 33729688)
- 4-phenylbutyric acid inhibits the reaction [[Air Pollutants results in increased abundance of Particulate Matter] which results in decreased expression of MFN2 protein] (PMID 39442789)
- [Air Pollutants results in increased abundance of Particulate Matter] which results in decreased expression of MFN2 protein (PMID 39442789)
- [Air Pollutants results in increased abundance of Particulate Matter] which results in decreased expression of MFSD2 mRNA (PMID 28106813)
- [Oxygen deficiency co-treated with Blood Glucose deficiency co-treated with Particulate Matter] results in increased expression of MGAM mRNA (PMID 33729688)
- [Air Pollutants results in increased abundance of [Particulate Matter co-treated with Ozone]] which results in increased expression of MGMT mRNA (PMID 36423397)
- [Air Pollutants results in increased abundance of [Particulate Matter co-treated with Ozone]] which results in increased expression of MIR136 mRNA (PMID 36423397)
- [Air Pollutants results in increased abundance of [Particulate Matter co-treated with Ozone]] which results in increased expression of MIR300 mRNA (PMID 36423397)
- [Air Pollutants results in increased abundance of [Particulate Matter co-treated with Ozone]] which results in increased expression of MIR3543 mRNA (PMID 36423397)
- [Air Pollutants results in increased abundance of [Particulate Matter co-treated with Ozone]] which results in increased expression of MIR370 mRNA (PMID 36423397)
- [Air Pollutants results in increased abundance of [Particulate Matter co-treated with Ozone]] which results in increased expression of MIR409 mRNA (PMID 36423397)
- [Air Pollutants results in increased abundance of [Particulate Matter co-treated with Ozone]] which results in increased expression of MIR434 mRNA (PMID 36423397)
- [Air Pollutants results in increased abundance of [Particulate Matter co-treated with Ozone]] which results in increased expression of MIR486 mRNA (PMID 36423397)
- [Air Pollutants results in increased abundance of [Particulate Matter co-treated with Ozone]] which results in increased expression of MIR541 mRNA (PMID 36423397)
- [Oxygen deficiency co-treated with Blood Glucose deficiency co-treated with Particulate Matter] results in decreased expression of MITD1 mRNA (PMID 33729688)
- [Air Pollutants results in increased abundance of Particulate Matter] which results in increased expression of MKI67 mRNA (PMID 28106813)
- [dan-shen root extract co-treated with Andrographis paniculata extract] inhibits the reaction [[Oxygen deficiency co-treated with Blood Glucose deficiency co-treated with Particulate Matter] results in decreased expression of MKI67 mRNA] (PMID 33729688)
- [Oxygen deficiency co-treated with Blood Glucose deficiency co-treated with Particulate Matter] results in decreased expression of MKI67 mRNA (PMID 33729688)
- [Air Pollutants results in increased abundance of Particulate Matter] which results in decreased expression of MLC1 mRNA (PMID 28106813)
- [Air Pollutants results in increased abundance of [Particulate Matter co-treated with Ozone]] which results in increased expression of MLH1 mRNA (PMID 36423397)
- [Air Pollutants results in increased abundance of Particulate Matter] which results in increased expression of MLIP mRNA (PMID 28106813)
- [Oxygen deficiency co-treated with Blood Glucose deficiency co-treated with Particulate Matter] results in decreased expression of MLKL mRNA (PMID 33729688)
- [Oxygen deficiency co-treated with Blood Glucose deficiency co-treated with Particulate Matter] results in increased expression of MLLT11 mRNA (PMID 33729688)
- [Oxygen deficiency co-treated with Blood Glucose deficiency co-treated with Particulate Matter] results in increased expression of MME mRNA (PMID 33729688)
- [Oxygen deficiency co-treated with Blood Glucose deficiency co-treated with Particulate Matter] results in increased expression of MMP12 mRNA (PMID 33729688)
- [[Dietary Fats co-treated with Cholecalciferol] affects the susceptibility to Particulate Matter] which affects the expression of MMP2 mRNA (PMID 39671242)
- [[Dietary Fats co-treated with Cholecalciferol] affects the susceptibility to Particulate Matter] which affects the expression of MMP2 protein (PMID 39671242)
- [Particulate Matter co-treated with Ozone] results in increased activity of MMP2 protein (PMID 16081523)
- [Oxygen deficiency co-treated with Blood Glucose deficiency co-treated with Particulate Matter] results in increased expression of MMP8 mRNA (PMID 33729688)
- 2-chloro-5-nitrobenzanilide promotes the reaction [Particulate Matter results in increased expression of MMP9 protein] (PMID 24192212)
- [[Dietary Fats co-treated with Cholecalciferol] affects the susceptibility to Particulate Matter] which affects the expression of MMP9 mRNA (PMID 39671242)
- [[Dietary Fats co-treated with Cholecalciferol] affects the susceptibility to Particulate Matter] which affects the expression of MMP9 protein (PMID 39671242)
- hydroxysafflor yellow A inhibits the reaction [2-chloro-5-nitrobenzanilide promotes the reaction [Particulate Matter results in increased expression of MMP9 protein]] (PMID 24192212)
- hydroxysafflor yellow A inhibits the reaction [Particulate Matter results in increased expression of MMP9 protein] (PMID 24192212)
- [Oxygen deficiency co-treated with Blood Glucose deficiency co-treated with Particulate Matter] results in increased expression of MMP9 mRNA (PMID 33729688)
- peiminine inhibits the reaction [Particulate Matter results in increased activity of MPO protein] (PMID 36898572)
- [Oxygen deficiency co-treated with Blood Glucose deficiency co-treated with Particulate Matter] results in increased expression of MPZL2 mRNA (PMID 33729688)
- [Air Pollutants results in increased abundance of Particulate Matter] which results in increased expression of MRGBP mRNA (PMID 28106813)
- [Air Pollutants results in increased abundance of Particulate Matter] which results in increased expression of MRPL1 mRNA (PMID 28106813)
- [Oxygen deficiency co-treated with Blood Glucose deficiency co-treated with Particulate Matter] results in increased expression of MRTO4 mRNA (PMID 33729688)
- [dan-shen root extract co-treated with Andrographis paniculata extract] inhibits the reaction [[Oxygen deficiency co-treated with Blood Glucose deficiency co-treated with Particulate Matter] results in decreased expression of MS4A6E mRNA] (PMID 33729688)
- [Oxygen deficiency co-treated with Blood Glucose deficiency co-treated with Particulate Matter] results in decreased expression of MS4A6E mRNA (PMID 33729688)
- [dan-shen root extract co-treated with Andrographis paniculata extract] inhibits the reaction [[Oxygen deficiency co-treated with Blood Glucose deficiency co-treated with Particulate Matter] results in decreased expression of MS4A7 mRNA] (PMID 33729688)
- [Oxygen deficiency co-treated with Blood Glucose deficiency co-treated with Particulate Matter] results in decreased expression of MS4A7 mRNA (PMID 33729688)
- [Oxygen deficiency co-treated with Blood Glucose deficiency co-treated with Particulate Matter] results in increased expression of MSN mRNA (PMID 33729688)
- [Air Pollutants results in increased abundance of Particulate Matter] which results in decreased expression of MSR1 mRNA (PMID 28106813)
- [Oxygen deficiency co-treated with Blood Glucose deficiency co-treated with Particulate Matter] results in increased expression of MSR1 mRNA (PMID 33729688)
- [Ovalbumin affects the susceptibility to Particulate Matter] which results in decreased expression of MT1A mRNA (PMID 19176365)
- [Ozone co-treated with Particulate Matter] results in increased expression of MT1A mRNA (PMID 23805001)
- [Particulate Matter co-treated with Ovalbumin] results in decreased expression of MT1A mRNA (PMID 19176365)
- [Oxygen deficiency co-treated with Blood Glucose deficiency co-treated with Particulate Matter] results in increased expression of MT2A mRNA (PMID 33729688)
- [Ozone co-treated with Particulate Matter] results in increased expression of MT2A mRNA (PMID 23805001)
- [Air Pollutants results in increased abundance of Particulate Matter] which results in decreased expression of MTCP1 mRNA (PMID 28106813)
- [Particulate Matter co-treated with Rotenone] results in increased expression of MTOR protein (PMID 33823232)
- Sirolimus inhibits the reaction [[Particulate Matter co-treated with Rotenone] results in increased expression of MTOR protein] (PMID 33823232)
- [Oxygen deficiency co-treated with Blood Glucose deficiency co-treated with Particulate Matter] results in decreased expression of MTSS1 mRNA (PMID 33729688)
- [Oxygen deficiency co-treated with Blood Glucose deficiency co-treated with Particulate Matter] results in increased expression of MUSTN1 mRNA (PMID 33729688)
- [dan-shen root extract co-treated with Andrographis paniculata extract] inhibits the reaction [[Oxygen deficiency co-treated with Blood Glucose deficiency co-treated with Particulate Matter] results in decreased expression of MX1 mRNA] (PMID 33729688)
- [Oxygen deficiency co-treated with Blood Glucose deficiency co-treated with Particulate Matter] results in decreased expression of MX1 mRNA (PMID 33729688)
- [dan-shen root extract co-treated with Andrographis paniculata extract] inhibits the reaction [[Oxygen deficiency co-treated with Blood Glucose deficiency co-treated with Particulate Matter] results in decreased expression of MX2 mRNA] (PMID 33729688)
- [Oxygen deficiency co-treated with Blood Glucose deficiency co-treated with Particulate Matter] results in decreased expression of MX2 mRNA (PMID 33729688)
- [Oxygen deficiency co-treated with Blood Glucose deficiency co-treated with Particulate Matter] results in increased expression of MXD1 mRNA (PMID 33729688)
- [dan-shen root extract co-treated with Andrographis paniculata extract] inhibits the reaction [[Oxygen deficiency co-treated with Blood Glucose deficiency co-treated with Particulate Matter] results in decreased expression of MXD4 mRNA] (PMID 33729688)
- [Oxygen deficiency co-treated with Blood Glucose deficiency co-treated with Particulate Matter] results in decreased expression of MXD4 mRNA (PMID 33729688)
- [Air Pollutants results in increased abundance of Particulate Matter] which results in increased expression of MYBPC3 mRNA (PMID 28106813)
